Relations of Homo sapiens ERP27 in Comparative Toxicogenomics Database, through Pathway Commons
Pathway Commons computed the links between genes from records about chemicals. Many just mean that two genes share a chemical or a treatment in the cited papers.

ERP27 has its expression controlled by NOG [PMID 27188386].
ERP27 is affected by 1-Hydroxypyrene [PMID 21854004]; 17alpha-ethynylestradiol [PMID 18936297, 20170705]; 17beta-estradiol [PMID 20106945, 20660070]; 2,3,7,8-tetrachlorodibenzodioxine [PMID 20106945, 21632981, 34747641]; 3,4-dichloroaniline [PMID 24172598]; 4,4'-sulfonyldiphenol [PMID 34831106]; N-nitrosodiethylamine [PMID 21527772, 24535843]; O-methyleugenol [PMID 32234424]; Rosiglitazone [PMID 25572481]; Zinc deficiency [PMID 22171008]; aflatoxin B1 [PMID 20106945, 30157460]; aldehyde [PMID 25014914]; all-trans-retinoic acid [PMID 23830798, 33167477]; azathioprine [PMID 22623647]; benzo[a]pyrene [PMID 21632981, 26238291, 27901495, 30157460, 32234424]; bis(2-ethylhexyl) phthalate [PMID 31163220]; bisphenol A [PMID 20170705, 30903817]; butanal [PMID 26079696]; cadmium atom [PMID 35301059]; carbamazepine [PMID 25979313]; copper(II) sulfate [PMID 19549813]; cyclosporin A [PMID 20106945, 21632981, 25562108]; dicrotophos [PMID 28302478]; diethylstilbestrol [PMID 19371625]; diuron [PMID 24172598].
ERP27 is affected by dorsomorphin [PMID 27188386]; entinostat [PMID 26272509, 27188386]; fonofos [PMID 22847954]; mercury dibromide [PMID 26272509, 27188386]; nickel atom [PMID 24768652]; p-chloromercuribenzoic acid [PMID 26272509, 27188386]; panobinostat [PMID 26272509, 27188386]; paracetamol [PMID 29067470]; parathion [PMID 22847954]; pentanal [PMID 26079696]; perfluorohexanesulfonic acid [PMID 25812627]; perfluorononanoic acid [PMID 25812627, 32588087]; perfluorooctanoic acid [PMID 25812627]; phenylmercury acetate [PMID 26272509, 27188386]; progesterone [PMID 20660070]; propanal [PMID 26079696]; quercetin [PMID 21632981]; sodium arsenite [PMID 29301061, 34032870]; terbufos [PMID 22847954]; trichostatin A [PMID 24935251, 26272509, 27188386]; triclosan [PMID 30510588]; troglitazone [PMID 25572481]; valproic acid [PMID 23179753, 24383497, 24935251, 26272509, 27188386, 28001369]; vorinostat [PMID 26272509, 27188386]; zearalenone [PMID 19371625].
ERP27 is affected by zoledronic acid [PMID 24714768].